Organism: Zymomonas mobilis subsp. mobilis (strain ATCC 31821 / ZM4 / CP4)

Sub-pathway: chorismate from D-erythrose 4-phosphate and phosphoenolpyruvate
Step 2 of 7: 3-dehydroquinate synthase, gene aroB (ZMO0593), UniProt Q5NPY8, EC 4.2.3.4
  7-phospho-2-dehydro-3-deoxy-D-arabino-heptonate = 3-dehydroquinate + phosphate [RHEA:21968]
  Cofactors: Co(2+), Zn(2+), NAD(+)
  Location: Cytoplasm
  Function: Catalyzes the conversion of 3-deoxy-D-arabino-heptulosonate 7-phosphate (DAHP) to dehydroquinate (DHQ).
  Evidence for the pathway: by sequence model
Step 5 of 7: Shikimate kinase, gene aroK (ZMO0594), UniProt Q5NPY7, EC 2.7.1.71
  shikimate + ATP = 3-phosphoshikimate + ADP + H(+) [RHEA:13121]
  Location: Cytoplasm
  Evidence for the pathway: by sequence model
Step 6 of 7: 3-phosphoshikimate 1-carboxyvinyltransferase, gene aroA (ZMO1796), UniProt Q5NLJ0, EC 2.5.1.19
  3-phosphoshikimate + phosphoenolpyruvate => 5-O-(1-carboxyvinyl)-3-phosphoshikimate + phosphate [RHEA:21256]
  Location: Cytoplasm
  Evidence for the pathway: by sequence model
Step 7 of 7: Chorismate synthase, gene aroC (ZMO1693), UniProt Q5NLU3, EC 4.2.3.5
  5-O-(1-carboxyvinyl)-3-phosphoshikimate = chorismate + phosphate [RHEA:21020]
  Cofactors: FMNH2
  Evidence for the pathway: by sequence model

Pathway: chorismate biosynthesis (metabolic intermediate biosynthesis) in Zymomonas mobilis subsp. mobilis (strain ATCC 31821 / ZM4 / CP4).
